Organism: Homo sapiens

Complexes listed under this subunit:
MEF2B x2, [this subunit] [PDB; PDB:1n6j]

Subunit: CABIN1